MNXR143429: UDP-Glc endoplasmic reticulum transport via CMP antiport

Reaction: UMP (MNXM1104823) [side 1] + UDP-alpha-D-glucose (MNXM1364019) [side 2] = UMP (MNXM1104823) [side 2] + UDP-alpha-D-glucose (MNXM1364019) [side 1]
Mass and charge balanced. Transport between compartments.
Compounds:
- UMP (MNXM1104823; chebi:57865), C9H11N2O9P, charge -2, SMILES O=C1C=CN([C@@H]2O[C@H](COP(=O)([O-])[O-])[C@@H](O)[C@H]2O)C(=O)N1
- UDP-alpha-D-glucose (MNXM1364019; chebi:58885), C15H22N2O17P2, charge -2, SMILES O=C1C=CN([C@@H]2O[C@H](COP(=O)([O-])OP(=O)([O-])O[C@H]3O[C@H](CO)[C@@H](O)[C@H](O)[C@H]3O)[C@@H](O)[C@H]2O)C(=O)N1

The same reaction in each source database:
- BiGG UDPGLCter (UDP-Glc endoplasmic reticulum transport via CMP antiport): UMP C9H11N2O9P [cytosol] + UDPglucose [endoplasmic reticulum] = UDPglucose [cytosol] + UMP C9H11N2O9P [endoplasmic reticulum]
- BiGG UDPGLCtg (UDP-Glc Golgi transport via CMP antiport): UMP C9H11N2O9P [cytosol] + UDPglucose [Golgi] = UDPglucose [cytosol] + UMP C9H11N2O9P [Golgi]
- Rhea 72731: UMP(out) + UDP-alpha-D-glucose(in) = UMP(in) + UDP-alpha-D-glucose(out)
- SABIO-RK 14712#2 (14712): UMP [inside] + UDPglucose [outside] <=> UMP [outside] + UDPglucose [inside]
- VMH UDPGLCter: UDPglucose [cytosol] + UMP [endoplasmic reticulum] => UMP [cytosol] + UDPglucose [endoplasmic reticulum]
- VMH UDPGLCtg: UDPglucose [cytosol] + UMP [Golgi] => UMP [cytosol] + UDPglucose [Golgi]
